Cingulin b Is Required for Zebrafish Lateral Line Development Through Regulation of Mitogen-Activated Protein Kinase and Cellular Senescence Signaling Pathways
Cingulin b Is Required for Zebrafish Lateral Line Development Through Regulation of Mitogen-Activated Protein Kinase and Cellular Senescence Signaling Pathways. Yitong Lu, et al. Front Mol Neurosci. 2022;15:844668. PMC9119177, F7

The key KEGG pathways: MAPK signaling pathway and cellular senescence signaling pathway. The red nodes represent upregulated DEGs in cingulin b-MO mutants, the green marked node represents downregulated DEGs in cingulin b-MO mutants, and the blue marked node represents overlapping targets between Control-MO and cingulin b-MO embryos. The analysis is conducted from three independent experiments in different groups, and each group has 30 embryos.

Automatic matches of the figure's words to Danio rerio gene names (unchecked): tradd, hamp, atm, tha1
Automatic matches of the figure's words to Homo sapiens gene names (unchecked): BAS, CD14, TNF, TRADD, HAMP, ATM, MX1
Automatic matches of the figure's words to Mus musculus gene names (unchecked): st, Ve, Bas, Cd14, Tnf, Tradd, Ad, Hamp, tor, Atm, ba, Tha1, Mx1, Gy
